7 reactions in ModelSEED biochemistry, ordered through shared intermediates.

1. rxn00587 | Catechol:oxygen 2,3-oxidoreductase (decyclizing) | O2 + Catechol => H+ + 2-Hydroxymuconic semialdehyde | EC 1.13.11.2
2. rxn01993 | 2-Hydroxymuconate semialdehyde:NAD+ 6-oxidoreductase | H2O + NAD + 2-Hydroxymuconic semialdehyde => NADH + 2 H+ + 2-Hydroxymuconate | EC 1.2.1.32, 1.2.1.85; dG'0 -8.9 +/- 0.4 kcal/mol (eQuilibrator)
3. rxn24985 | 4-oxalocrotonate tautomerase | (2Z)-5-oxohex-2-enedioate <=> 2-Hydroxymuconate | EC 5.3.2.-; dG'0 3.9 +/- 0.2 kcal/mol (eQuilibrator)
4. rxn18926 | 4-oxalocrotonate carboxy-lyase | H+ + (2Z)-5-oxohex-2-enedioate => CO2 + 2-keto-4-pentenoate | EC 4.1.1.77
5. rxn23401 | RXN-13120.c | (2Z,4E)-2-hydroxyhexa-2,4-dienedioate <=> (3E)-2-oxohex-3-enedioate | dG'0 -3.9 +/- 0.2 kcal/mol (eQuilibrator)
6. rxn48231 | unnamed reaction | H+ + (3E)-2-oxohex-3-enedioate => CO2 + (2Z)-2-hydroxypenta-2,4-dienoate
7. rxn40789 | unnamed reaction | H2O + NAD + 2-Hydroxymuconic semialdehyde => NADH + 2 H+ + (2Z,4E)-2-hydroxyhexa-2,4-dienedioate | EC 1.2.1.85; dG'0 -8.9 +/- 0.4 kcal/mol (eQuilibrator)

These steps belong to the MetaCyc pathway catechol degradation to 2-hydroxypentadienoate II.
Classes: Benzoate Degradation; Catechol Degradation; Toluene Degradation; Aromatic Compound Degradation; Degradation/Utilization/Assimilation
Contained in: catechol degradation II (meta-cleavage pathway); meta cleavage pathway of aromatic compounds; toluene degradation IV (aerobic) (via catechol); superpathway of aerobic toluene degradation; superpathway of aromatic compound degradation via 2-hydroxypentadienoate